Pathway figure: The NO-cGMP signaling pathway
Paper: MODULATING THE NITRIC OXIDE – CYCLIC GMP PATHWAY IN THE PRESSURE OVERLOADED LEFT VENTRICLE AND GROUP II PULMONARY HYPERTENSION. Brian R Lindman, et al. Int J Clin Pract Suppl. ;64(168):15-22. PMC2978287, F2

Caption: The NO-cGMP signaling pathway. cGMP - cyclic guanosine monophosphate, NP – natriuretic peptides (ANP, BNP, and CNP), NO – nitric oxide, NOS – nitric oxide synthase, PDE5 – phosphodiesterase type 5, pGC - particulate guanyl cyclase, PKG – protein kinase G, ROS – reactive oxygen species, sGC - soluble guanyl cyclase.
